Organism: Homo sapiens
Source: DisGeNet, disease

Members (16):
- ACTA1, BIN1, CCDC78, DNM2, MTM1, MTMR14, MYF6, MYH7, ORAI1, RYR1, SELENON, SPEG, STIM1, TPM2, TPM3, TTN

Category: Autosomal Recessive Centronuclear Myopathy